Mag (myelin-associated glycoprotein)
Rattus norvegicus, PhosphoSitePlus regulatory sites

Protein type: Cell adhesion; Membrane protein, integral
UniProt: P07722

Modified sites with a known effect (1):
- Y620 phosphorylation: LTEELAEyAEIRVK_ | function: molecular association, regulation | protein binding: PLCG1 (induced); Fyn (induced) | note: L-MAG but not S-MAG expressed in fibroblasts was capable of binding PLCgamma SH2 domains. | PMID 7525550
